a beta-D-xylosyl-(1<->1')-N-acylsphing-4-enine (cpd39736) in ModelSEED biochemistry

formula C24H44NO7R, charge 0; SMILES *C(=O)N[C@@H](CO[C@@H]1OC[C@@H](O)[C@H](O)[C@H]1O)[C@H](O)/C=C/CCCCCCCCCCCCC

Synonyms: 1-(beta-D-xylosyl)-N-acylsphingosine; 1-(beta-D-xylosyl)-ceramide(d18:1(4E))

ChEBI 189068

Formed in:
- UDP-xylose + an N-acylsphing-4-enine <=> UDP + H+ + a beta-D-xylosyl-(1<->1')-N-acylsphing-4-enine (rxn56885)
Consumed in:
- Cholesterol + a beta-D-xylosyl-(1<->1')-N-acylsphing-4-enine <=> cholesteryl 3-beta-D-xyloside + an N-acylsphing-4-enine (rxn56884)